Model examples tested with (a) dual absorption structure and (b) single absorption structure
Population Pharmacokinetic Modeling of Niraparib to Assess Different Absorption Models. Anna Gaffney, et al. J Clin Pharmacol. 2026 May 19;66(NA). PMC13185089, F2

Model examples tested with (a) dual absorption structure and (b) single absorption structure. CL/F, apparent clearance; D1, first duration of zero‐order drug release; D2, second duration of zero‐order drug release; F1, relative bioavailability; F1 in dual absorption model (i.e., panel a only), fraction of bioavailable dose absorbed into first compartment (absorption pathway 1); Ka, absorption/transfer rate constant; Lag1, absorption lag time; Ntr, number of transit compartments; Q1/F, apparent first intercompartmental clearance; Q2/F, apparent second intercompartmental clearance; Vc/F, apparent central volume of distribution; Vp1/F, apparent first peripheral volume of distribution; Vp2/F, apparent second peripheral volume of distribution
